Kinetic measurements of one enzymatic reaction
Anabaena sp.: sucrose synthase (EC 2.4.1.13), Q9ZEV2. Source: Sucrose metabolism in cyanobacteria: sucrose synthase from Anabaena sp. strain PCC 7119 is remarkably different from the plant enzymes with respect to substrate affinity and amino-terminal sequence (PMID 10592030).
  reverse direction; pH 7.5, 30 °C; Vmax/Km(D-Fructose) 4e-05 katal mol^-1, concentration(GDPglucose) 0.01 M, Vmax 2.1e-06 katal l^-1, Km(D-Fructose) 0.052 M, concentration(D-Fructose) 0 to 0.1 M
  reverse direction; pH 7.5, 30 °C; concentration(GDPglucose) 0 to 0.01 M, Vmax/Km(GDPglucose) 0.00104 katal mol^-1, concentration(D-Fructose) 0.1 M, Vmax 2.3e-06 katal l^-1, Km(GDPglucose) 0.0022 M
  forward direction; pH 6.5, 30 °C; Km(Sucrose) 0.288 M, Vmax/Km(Sucrose) 2.4e-05 katal mol^-1, concentration(Sucrose) 0 to 0.6 M, concentration(GDP) 0.005 M, Vmax 7e-06 katal l^-1
  forward direction; pH 6.5, 30 °C; Vmax/Km(GDP) 0.0016 katal mol^-1, concentration(Sucrose) 0.6 M, Vmax 7.2e-06 katal l^-1, concentration(GDP) 0 to 0.005 M, Km(GDP) 0.0045 M
Phaseolus aureus: sucrose synthase (EC 2.4.1.13), SS1 (Q01390). Source: The purification and properties of sucrose synthetase from etiolated Phaseolus aureus seedlings (PMID 4624446).
  forward direction; tissue seedling; rate law Michaelis-Menten; pH 7.5, 25 °C; Km(GDP) 0.00017 M

Reaction: GDP + Sucrose <-> D-Fructose + GDPglucose (SABIO-RK)